Organism: Homo sapiens

Complexes listed under this subunit:
1. [this subunit] x2 [PDB; PDB:4cn0]

Subunit: AHNAK2